3,4,5,3',4',5'-hexachlorobiphenyl
Phoca vitulina, Comparative Toxicogenomics Database, MeSH C027309

3,4,5,3',4',5'-hexachlorobiphenyl results in increased expression of mRNA:
- FYN, ITK (PMID 16050139)

3,4,5,3',4',5'-hexachlorobiphenyl results in decreased expression of mRNA:
- IL2 (PMID 16050139)
